didecyldimethylammonium
Homo sapiens, Comparative Toxicogenomics Database, MeSH C027118

Didecyldimethylammonium results in increased expression of mRNA:
- ALDH1L2, ASNS, CEBPG, CLDN1, CREBRF, CXCL8, DDIT3, DLGAP1-AS2, DNAJB9, EREG, ERN1, GDF15, HERPUD1, HMOX1, ICAM1, IL1A, IL24, IL6, IL6-AS1, ITGA2, KDM7A, KLHL24, LINC02561, LURAP1L, LURAP1L-AS1, MAGI2, MIR616, MMP1, MOCOS, MT1M, NCR3LG1, NMRAL2P, PPP1R15A, PSAT1, PTX3, RNU11, RNU6-659P, RPLP0P2, SAT1, SERPINB2, SESN2, SLC22A15, SLC7A11, SMOX, SPART-AS1, STC2, TMEM156, TNFAIP3, TRIB3, YAE1, ZFPM2-AS1 (PMID 32763356)
- ATF3, CEBPB, CHAC1, CTH, DDIT4, DUSP10, EGR1, EIF2AK3, ATOSB, FNIP1, GRAMD1B, HBP1, HMGCS1, IL11, INSIG1, ITPRIP, JMY, JUNB, KLF2, LDLR, LINC-PINT, MEF2D, MIR3189, MIR4742, MT1X, MXD1, NFIL3, NR4A1, NR4A2, NR4A3, PER1, PIM1, PMAIP1, RHOB, SLC30A1, SPRY4, TMEM39A, UBALD2, XBP1, YPEL2 (PMID 39710153)

Didecyldimethylammonium results in decreased expression of mRNA:
- ATP2B4, CCBE1, CCDC80, CD24, COL1A1, COL8A1, CPA4, CRISPLD2, DKK1, ENC1, FHDC1, FLNC, GAS6-DT, GFRA1, GJA1, IFIT1, IGFBP3, INHBB, KIRREL3-AS2, KIT, LASTR, LINC01111, LRRC15, MAP2K6, MATN2, MEST, MIR3167, MYL9, NPR3, NREP, PCDHB5, PDE1C, PRR16, RGS4, RNA5SP385, RNU6-301P, SERPINE1, SKP2, SLC38A4, ST6GALNAC5, TAGLN, THBS2, TMEM14A, TMEM255A, MT-TF, MT-TL2 (PMID 32763356)
- ADM, EDN1, KRTAP2-3, OR5B17, OR5H6, PLK2, SNAR-B2, SNAR-C3, SNAR-C4, SNAR-E, SNAR-H (PMID 39710153)

Didecyldimethylammonium results in increased expression of protein:
- ABCA3, APAF1, CLIC4, MFN1, OPA1, SFTPB, SFTPD, SQSTM1 (PMID 32763356)

Didecyldimethylammonium results in decreased activity of protein:
- DIO1, DIO2, DIO3 (PMID 30561685)
- KCNH2 (PMID 21362439)

Didecyldimethylammonium results in decreased expression of protein:
- EGFR, FBL, LAMP2, PARP1 (PMID 32763356)

Didecyldimethylammonium results in increased cleavage of protein:
- CASP3 (PMID 32763356)

Didecyldimethylammonium results in increased expression of protein modified form:
- TP53 (PMID 32763356)

Interactions in context:
- didecyldimethylammonium results in increased expression of and results in increased secretion of IL1B protein (PMID 32763356)
- didecyldimethylammonium results in increased expression of and results in increased secretion of IL6 protein (PMID 32763356)
- didecyldimethylammonium inhibits the reaction [IYD protein results in increased metabolism of Monoiodotyrosine] (PMID 33352258)
- [didecyldimethylammonium results in decreased activity of KCNH2 protein] which results in decreased import of Thallium (PMID 21362439)
- didecyldimethylammonium results in increased expression of and results in increased secretion of MMP1 protein (PMID 32763356)
- didecyldimethylammonium results in increased expression of and results in increased secretion of TNF protein (PMID 32763356)

Effects on cell and tissue processes:
- didecyldimethylammonium results in increased apoptotic process, in Lung, Cell Line, Tumor (PMID 39826869)
- didecyldimethylammonium results in increased cellular component disassembly involved in execution phase of apoptosis, in Bronchi, Epithelial Cells, Cell Line, Transformed, Mitochondria (PMID 32763356)
- didecyldimethylammonium results in increased cellular component disassembly involved in execution phase of apoptosis, in Bronchi, Epithelial Cells, Cell Line, Transformed, Cell Nucleus (PMID 32763356)
- didecyldimethylammonium results in increased cellular component disassembly involved in execution phase of apoptosis, in Bronchi, Epithelial Cells, Cell Line, Transformed, Pseudopodia (PMID 32763356)
- didecyldimethylammonium results in increased cellular component disassembly involved in execution phase of apoptosis, in Bronchi, Epithelial Cells, Cell Line, Transformed, Endoplasmic Reticulum (PMID 32763356)
- didecyldimethylammonium results in increased cellular component disassembly involved in execution phase of apoptosis, in Bronchi, Epithelial Cells, Cell Line, Transformed, Lysosomes (PMID 32763356)
- didecyldimethylammonium results in decreased cellular metabolic process, in Lung, Cell Line, Tumor (PMID 39826869)
- didecyldimethylammonium results in increased negative regulation of cell population proliferation, in Bronchi, Epithelial Cells, Cell Line, Transformed (PMID 32763356)
- didecyldimethylammonium results in increased negative regulation of mitochondrial calcium ion concentration, in Bronchi, Epithelial Cells, Cell Line, Transformed, Mitochondria (PMID 32763356)
- didecyldimethylammonium results in increased negative regulation of mitotic cell cycle, in Bronchi, Epithelial Cells, Cell Line, Transformed (PMID 32763356)
- didecyldimethylammonium results in increased negative regulation of reactive oxygen species biosynthetic process, in Bronchi, Epithelial Cells, Cell Line, Transformed (PMID 32763356)
- didecyldimethylammonium results in increased positive regulation of apoptotic process, in Bronchi, Epithelial Cells, Cell Line, Transformed (PMID 32763356)
- didecyldimethylammonium results in increased positive regulation of cytolysis, in Bronchi, Epithelial Cells, Cell Line, Transformed (PMID 32763356)
- didecyldimethylammonium results in increased positive regulation of organelle assembly, in Bronchi, Epithelial Cells, Cell Line, Transformed, Vacuoles (PMID 32763356)
- didecyldimethylammonium results in increased reactive oxygen species metabolic process, in Lung, Cell Line, Tumor (PMID 39826869)
- [didecyldimethylammonium results in increased reactive oxygen species metabolic process] which results in increased abundance of Reactive Oxygen Species, in Lung, Cell Line, Tumor (PMID 39826869)
